# Pancreatic polypeptide
KEGG compound C16117

Properties
- Sequence: Ala Pro Leu Glu Pro Val Tyr Pro Gly Asp Asn Ala Thr Pro Glu Gln Met Ala Gln Tyr Ala Ala Asp Leu Arg Arg Tyr Ile Asn Met Leu Thr Arg Pro Arg Tyr-NH2
- Type: Peptide
- Organism: Homo sapiens

Classification
- Bioactive peptides > Non-endocrine glands secretion peptides > Gut peptide

Cross-references
- PubChem: 47205427
- ChEBI: 80329
- NIKKAJI: J2.797.897E
